A KEGG ortholog group

## Reactions catalysed
  UDP-N-acetyl-D-glucosamine + G00020 <=> UDP + G00021 (R05991)
  UDP-N-acetyl-D-glucosamine + G00015 <=> UDP + G10818 (R07622)

## Pathways
  N-Glycan biosynthesis (map00510)
  Metabolic pathways (map01100)

## Modules
  N-glycan biosynthesis, complex type (M00075)

## Functional classification
  KEGG Orthology (KO) > Brite Hierarchies > Protein families: metabolism > Glycosyltransferases
  Enzymes > 2. Transferases > 2.4  Glycosyltransferases > 2.4.1  Hexosyltransferases > 2.4.1.155  alpha-1,6-mannosyl-glycoprotein 6-beta-N-acetylglucosaminyltransferase
  Glycosyltransferases > Glycan extension > N-Glycan
  Glycosyltransferase reactions [br08203.html] > N-Acetylglucosaminyltransferase reactions

This ortholog is alpha-1,3(6)-mannosylglycoprotein beta-1,6-N-acetyl-glucosaminyltransferase.
KEGG ortholog K00744
Symbol: MGAT5
EC: 2.4.1.155

## Genes in model organisms
  Homo sapiens (human): MGAT5
  Mus musculus (house mouse): Mgat5
  Caenorhabditis elegans (nematode): gly-2
  Rattus norvegicus (rat): Mgat5
  Danio rerio (zebrafish): mgat5

## Cross-references
  GO: 0030144
  CAZy: GT18

## References
  Warren CE et al. The Caenorhabditis elegans gene, gly-2, can rescue the N-acetylglucosaminyltransferase V mutation of Lec4 cells. J Biol Chem 277:22829-38 (2002) doi:10.1074/jbc.M201390200
